# Stratum granulosum
Organism: Homo sapiens
Source: UniProt tissue, tissue

Members (11):
1. ABCA12, CASP14, CTSB, CYSRT1, DNASE1L2, KRT14, OPN1SW, POGLUT1, SCEL, SCNN1A, SPINK9